# probable peptidyl-prolyl cis-trans isomerase, FkbP-type (PA5254); also called fkl; fkbZ

Organism: Pseudomonas aeruginosa PAO1
Location: Outer Membrane
General function: protein folding

## Gene Ontology
Process: protein folding